Pathway: L-lysine biosynthesis via DAP pathway
Organism: Rickettsia rickettsii

Class: Amino-acid biosynthesis

Sub-pathway: (S)-tetrahydrodipicolinate from L-aspartate
Step 3 of 4: 4-hydroxy-tetrahydrodipicolinate synthase, gene dapA, UniProt Q9AKJ9, EC 4.3.3.7
  L-aspartate 4-semialdehyde + pyruvate = (2S,4S)-4-hydroxy-2,3,4,5-tetrahydrodipicolinate + H2O + H(+) [RHEA:34171]
  Location: Cytoplasm
  Function: Catalyzes the condensation of (S)-aspartate-beta-semialdehyde [(S)-ASA] and pyruvate to 4-hydroxy-tetrahydrodipicolinate (HTPA).
  Evidence for the pathway: by sequence model
